Regulated entity: ANXA6
Type: protein
Organism: Homo sapiens
Identifier: P08133
Protein name: Annexin A6

Curated causal relations that act on it:
- SMURF1 (E3 ubiquitin-protein ligase SMURF1) acts, with unknown effect, on ANXA6 by ubiquitination.
  Evidence (PMID 20804422; in vitro): Recombinant proteins were used to profile substrate ubiquitination by the Smurf1 ubiquitin ligase on a global scale using protein microarrays. T Proteins ubiquitinated on the protein microarray were confirmed as potential substrates of the Smurf1 activity using an off chip in vitro ubiquitination assay.